Reaction: N(omega)-(L-Arginino)succinate <-> L-Arginine + Fumarate (SABIO-RK)

Anas platyrhynchos: argininosuccinate lyase (EC 4.3.2.1).
  - N(omega)-(L-Arginino)succinate => L-Arginine + Fumarate; rate law Michaelis-Menten; recombinant; pH 7.5; Vmax 5.783e-05 mol s^-1 g^-1, Km(N(omega)-(L-Arginino)succinate) 0.00035 ± 2.6e-05 M, concentration(N(omega)-(L-Arginino)succinate) 8.6e-05 to 0.000857 M
  - N(omega)-(L-Arginino)succinate => Fumarate + L-Arginine; rate law Michaelis-Menten; pH 7.5, 25 °C; kcat/Km(N(omega)-(L-Arginino)succinate) 1.1e+07 ± 3.3e+06 M^-1 s^-1, Km(N(omega)-(L-Arginino)succinate) 1.6e-05 ± 1e-06 M, concentration(N(omega)-(L-Arginino)succinate) 3e-05 to 7e-05 M, concentration(unknown compound) 0.02 mg/ml, kcat 17 ± 0.33 s^-1
  - N(omega)-(L-Arginino)succinate => L-Arginine + Fumarate; rate law Michaelis-Menten; pH 7.5, 25 °C; concentration(unknown compound) 0.02 mg/ml, kcat 14 ± 0.81 s^-1, concentration(N(omega)-(L-Arginino)succinate) 3e-05 to 7e-05 M, kcat/Km(N(omega)-(L-Arginino)succinate) 8.8e+06 ± 2.7e+06 M^-1 s^-1, Km(N(omega)-(L-Arginino)succinate) 1.6e-05 ± 3e-06 M
  - N(omega)-(L-Arginino)succinate => Fumarate + L-Arginine; rate law Michaelis-Menten; pH 7.5, 25 °C; Km(N(omega)-(L-Arginino)succinate) 3.1e-05 ± 1e-05 M, concentration(unknown compound) 0.02 mg/ml, concentration(N(omega)-(L-Arginino)succinate) 3e-05 to 7e-05 M, kcat/Km(N(omega)-(L-Arginino)succinate) 4.2e+07 ± 1.5e+07 M^-1 s^-1, kcat 131 ± 15 s^-1
  - N(omega)-(L-Arginino)succinate => Fumarate + L-Arginine; rate law Michaelis-Menten; pH 7.5, 25 °C; kcat/Km(N(omega)-(L-Arginino)succinate) 1.9e+07 ± 7.8e+05 M^-1 s^-1, Km(N(omega)-(L-Arginino)succinate) 3.9e-05 ± 1e-05 M, concentration(unknown compound) 0.02 mg/ml, kcat 74 ± 0.78 s^-1, concentration(N(omega)-(L-Arginino)succinate) 3e-05 to 7e-05 M
  - N(omega)-(L-Arginino)succinate => Fumarate + L-Arginine; rate law Michaelis-Menten; pH 7.5, 25 °C; concentration(unknown compound) 0.02 mg/ml, concentration(N(omega)-(L-Arginino)succinate) 3e-05 to 7e-05 M, kcat 42 ± 3.5 s^-1, kcat/Km(N(omega)-(L-Arginino)succinate) 9.4e+06 ± 4.4e+06 M^-1 s^-1, Km(N(omega)-(L-Arginino)succinate) 4.4e-05 ± 8e-06 M
  - Fumarate + L-Arginine => N(omega)-(L-Arginino)succinate; rate law Michaelis-Menten; pH 7.5, 25 °C; concentration(unknown compound) 0.0014 mg/ml, Vmax 4.167e-06 ± 1e-07 katal g^-1, concentration(Fumarate) 0.0005 M, concentration(L-Arginine) 0.0002 to 0.001 M, Km(L-Arginine) 9.8e-05 ± 2.5e-05 M
  - N(omega)-(L-Arginino)succinate => Fumarate + L-Arginine; rate law Noncompetitive inhibition; pH 7.5, 25 °C; Ki(Citrulline) 0.125 ± 0.02 M, concentration(unknown compound) 0.0028 mg/ml, concentration(Citrulline) 0 to 0.075 M, concentration(N(omega)-(L-Arginino)succinate) 3e-05 to 0.0001 M, Ki(Citrulline) 0.0373 ± 0.0108 M, Vmax 4.833e-06 ± 2.5e-07 katal g^-1, Km(N(omega)-(L-Arginino)succinate) 1.7e-05 ± 5e-06 M
  - L-Arginine + Fumarate => N(omega)-(L-Arginino)succinate; rate law Noncompetitive inhibition; pH 7.5, 25 °C; Vmax 4.167e-06 ± 1e-07 katal g^-1, Ki(Citrulline) 0.093 ± 0.085 M, Ki(Citrulline) 0.0656 ± 0.0153 M, Km(Fumarate) 5.6e-05 ± 2e-05 M, concentration(Citrulline) 0 to 0.075 M, concentration(L-Arginine) 0.001 M, concentration(Fumarate) 0.0001 to 0.0003 M, concentration(unknown compound) 0.0028 mg/ml
Anas platyrhynchos: argininosuccinate lyase (EC 4.3.2.1). Source: Characterization of the multiple forms of duck lens delta-crystallin with endogenous argininosuccinate lyase activity (PMID 7944404).
  - N(omega)-(L-Arginino)succinate => L-Arginine + Fumarate; tissue lens; rate law Michaelis-Menten; pH 7.5, 25 °C; kcat 1.3 ± 0.19 s^-1, kcat/Km(N(omega)-(L-Arginino)succinate) 1.6e+06 ± 2.1e+05 M^-1 s^-1, Km(N(omega)-(L-Arginino)succinate) 8e-06 ± 9e-06 M, concentration(unknown compound) 0.02 mg/ml, concentration(N(omega)-(L-Arginino)succinate) 3e-05 to 7e-05 M
  - N(omega)-(L-Arginino)succinate => L-Arginine + Fumarate; tissue lens; rate law Michaelis-Menten; pH 7.5, 25 °C; kcat 1.3 ± 0.11 s^-1, Km(N(omega)-(L-Arginino)succinate) 7e-06 ± 5e-06 M, kcat/Km(N(omega)-(L-Arginino)succinate) 1.9e+06 ± 2.2e+05 M^-1 s^-1, concentration(N(omega)-(L-Arginino)succinate) 3e-05 to 7e-05 M, concentration(unknown compound) 0.02 mg/ml
  - N(omega)-(L-Arginino)succinate => L-Arginine + Fumarate; tissue lens; rate law Michaelis-Menten; pH 7.5, 25 °C; concentration(N(omega)-(L-Arginino)succinate) 3e-05 to 7e-05 M, Km(N(omega)-(L-Arginino)succinate) 2.4e-05 ± 3e-06 M, concentration(unknown compound) 0.02 mg/ml, kcat/Km(N(omega)-(L-Arginino)succinate) 3.3e+07 ± 8.6e+06 M^-1 s^-1, kcat 78 ± 2.6 s^-1
  - N(omega)-(L-Arginino)succinate => Fumarate + L-Arginine; tissue lens; rate law Michaelis-Menten; pH 7.5, 25 °C; concentration(unknown compound) 0.02 mg/ml, kcat 68 ± 2.4 s^-1, Km(N(omega)-(L-Arginino)succinate) 4.2e-05 ± 4e-06 M, kcat/Km(N(omega)-(L-Arginino)succinate) 1.6e+07 ± 6e+06 M^-1 s^-1, concentration(N(omega)-(L-Arginino)succinate) 3e-05 to 7e-05 M
Anas platyrhynchos: argininosuccinate lyase (EC 4.3.2.1), ASL1 (P24057). Source: Recovery of argininosuccinate lyase activity in duck delta1 crystallin (PMID 15966727).
  - N(omega)-(L-Arginino)succinate => Fumarate + L-Arginine
  - N(omega)-(L-Arginino)succinate => L-Arginine + Fumarate
  values for wildtype delta-2 crystallin, pH 7.5, 25.0 °C: Km(N(omega)-(L-Arginino)succinate) 4.5e-05 M, kcat(N(omega)-(L-Arginino)succinate) 3.266 s^-1, kcat/Km(N(omega)-(L-Arginino)succinate) 7.35e+04 M^-1 s^-1
  values for wildtype 211-chimera (delta-2 crystallin domain 1 and delta-1 crystallin domain 2+3), pH 7.5, 25.0 °C: Km(N(omega)-(L-Arginino)succinate) 0.000119 M, kcat(N(omega)-(L-Arginino)succinate) 2.508 s^-1, kcat/Km(N(omega)-(L-Arginino)succinate) 2.13e+04 M^-1 s^-1
  values for mutant delta-1 crystallin-double loop[22-31,74-89]-M9W, pH 7.5, 25.0 °C: Km(N(omega)-(L-Arginino)succinate) 0.002724 M, kcat(N(omega)-(L-Arginino)succinate) 3.874 s^-1, kcat/Km(N(omega)-(L-Arginino)succinate) 1440 M^-1 s^-1
  values for mutant delta-1 crystallin-double loop[22-31,74-89]-M9W/V14S, pH 7.5, 25.0 °C: Km(N(omega)-(L-Arginino)succinate) 0.003159 M, kcat(N(omega)-(L-Arginino)succinate) 4.459 s^-1, kcat/Km(N(omega)-(L-Arginino)succinate) 1420 M^-1 s^-1
  values for mutant delta-1 crystallin-double loop[22-31,74-89]-M9W/E115D, pH 7.5, 25.0 °C: Km(N(omega)-(L-Arginino)succinate) 0.000294 M, kcat(N(omega)-(L-Arginino)succinate) 3.585 s^-1, kcat/Km(N(omega)-(L-Arginino)succinate) 1.252e+04 M^-1 s^-1
  values for mutant delta-1 crystallin-double loop[22-31,74-89]-M9Y/E115D, pH 7.5, 25.0 °C: Km(N(omega)-(L-Arginino)succinate) 0.00061 M, kcat(N(omega)-(L-Arginino)succinate) 2.46 s^-1, kcat/Km(N(omega)-(L-Arginino)succinate) 4040 M^-1 s^-1
  values for mutant delta-1 crystallin-double loop[22-31,74-89]-M9F/E115D, pH 7.5, 25.0 °C: Km(N(omega)-(L-Arginino)succinate) 0.000212 M, kcat(N(omega)-(L-Arginino)succinate) 0.513 s^-1, kcat/Km(N(omega)-(L-Arginino)succinate) 2420 M^-1 s^-1
  values for mutant delta-2 crystallin-W9A, pH 7.5, 25.0 °C: Km(N(omega)-(L-Arginino)succinate) 0.000112 M, kcat(N(omega)-(L-Arginino)succinate) 0.155 s^-1, kcat/Km(N(omega)-(L-Arginino)succinate) 1360 M^-1 s^-1
  values for mutant delta-2 crystallin-W9M, pH 7.5, 25.0 °C: Km(N(omega)-(L-Arginino)succinate) 0.000115 M, kcat(N(omega)-(L-Arginino)succinate) 0.081 s^-1, kcat/Km(N(omega)-(L-Arginino)succinate) 760 M^-1 s^-1
  values for mutant delta-2 crystallin-W9R, pH 7.5, 25.0 °C: Km(N(omega)-(L-Arginino)succinate) 6.9e-05 M, kcat(N(omega)-(L-Arginino)succinate) 0.147 s^-1, kcat/Km(N(omega)-(L-Arginino)succinate) 2200 M^-1 s^-1
  values for mutant delta-2 crystallin-W9Y, pH 7.5, 25.0 °C: Km(N(omega)-(L-Arginino)succinate) 0.000106 M, kcat(N(omega)-(L-Arginino)succinate) 3.96 s^-1, kcat/Km(N(omega)-(L-Arginino)succinate) 3.64e+04 M^-1 s^-1
  values for mutant delta-2 crystallin-W9F, pH 7.5, 25.0 °C: Km(N(omega)-(L-Arginino)succinate) 0.000111 M, kcat(N(omega)-(L-Arginino)succinate) 0.909 s^-1, kcat/Km(N(omega)-(L-Arginino)succinate) 8330 M^-1 s^-1
  values for mutant delta-2 crystallin-D115A, pH 7.5, 25.0 °C: Km(N(omega)-(L-Arginino)succinate) 0.000255 M, kcat(N(omega)-(L-Arginino)succinate) 8.431 s^-1, kcat/Km(N(omega)-(L-Arginino)succinate) 3.306e+04 M^-1 s^-1
  values for mutant delta-2 crystallin-D115E, pH 7.5, 25.0 °C: Km(N(omega)-(L-Arginino)succinate) 0.000273 M, kcat(N(omega)-(L-Arginino)succinate) 8.532 s^-1, kcat/Km(N(omega)-(L-Arginino)succinate) 3.134e+04 M^-1 s^-1
  values for mutant delta-2 crystallin-truncated[1-8], pH 7.5, 25.0 °C: Km(N(omega)-(L-Arginino)succinate) 8.3e-05 M, kcat(N(omega)-(L-Arginino)succinate) 2.204 s^-1, kcat/Km(N(omega)-(L-Arginino)succinate) 2.713e+04 M^-1 s^-1
  values for mutant delta-2 crystallin-truncated[1-9], pH 7.5, 25.0 °C: Km(N(omega)-(L-Arginino)succinate) 0.000105 M, kcat(N(omega)-(L-Arginino)succinate) 0.157 s^-1, kcat/Km(N(omega)-(L-Arginino)succinate) 1510 M^-1 s^-1
Anas platyrhynchos: argininosuccinate lyase (EC 4.3.2.1), ASL1 (P24057), ASL2 (P24058). Source: Domain exchange experiments in duck delta-crystallins: functional and evolutionary implications (PMID 10091655).
  - N(omega)-(L-Arginino)succinate => Fumarate + L-Arginine; tissue lens; rate law Michaelis-Menten; recombinant; pH 7.5, 25 °C; kcat 2.68 ± 0.17 s^-1, concentration(N(omega)-(L-Arginino)succinate) 2.5e-05 to 0.0015 M, Km(N(omega)-(L-Arginino)succinate) 4.6e-05 ± 1e-05 M, kcat/Km(N(omega)-(L-Arginino)succinate) 5.79e+04 ± 8300 M^-1 s^-1, Vmax 1.333e-05 ± 8.333e-07 mol s^-1 g^-1, concentration(unknown compound) 2.1e-05 mg/ml
  - N(omega)-(L-Arginino)succinate => Fumarate + L-Arginine; tissue lens; rate law Michaelis-Menten; recombinant; pH 7.5, 25 °C; Vmax 1.6e-05 ± 8.333e-07 mol s^-1 g^-1, kcat/Km(N(omega)-(L-Arginino)succinate) 3.37e+04 ± 3000 M^-1 s^-1, concentration(N(omega)-(L-Arginino)succinate) 2.5e-05 to 0.0015 M, kcat 3.2 ± 0.17 s^-1, Km(N(omega)-(L-Arginino)succinate) 9.5e-05 ± 1e-05 M, concentration(unknown compound) 2.1e-05 mg/ml
Anas platyrhynchos: argininosuccinate lyase (EC 4.3.2.1), ASL1 (P24057), ASL2 (P24058). Source: Recovery of argininosuccinate lyase activity in duck delta1 crystallin (PMID 15966727).
  - N(omega)-(L-Arginino)succinate => L-Arginine + Fumarate; rate law Michaelis-Menten; pH 7.5, 25 °C; Km(N(omega)-(L-Arginino)succinate) 0.000119 ± 1.7e-05 M, Vmax 1.253e-05 ± 3.833e-07 mol s^-1 g^-1, concentration(unknown compound) 0.0125 mg/ml, concentration(N(omega)-(L-Arginino)succinate) 2e-05 to 0.002 M, kcat 2.508 ± 0.023 s^-1, kcat/Km(N(omega)-(L-Arginino)succinate) 2.13e+04 ± 1400 M^-1 s^-1
Anas platyrhynchos: argininosuccinate lyase (EC 4.3.2.1), ASL1 (P24057), ASL2 (P24058), ASL1 (P24057). Source: Characterization and enzyme activity of argininosuccinate lyase/delta-crystallin of the embryonic duck lens (PMID 8695641).
  - N(omega)-(L-Arginino)succinate => Fumarate + L-Arginine; tissue lens; rate law Michaelis-Menten; 40 °C; Km(N(omega)-(L-Arginino)succinate) 0.0001 M, concentration(N(omega)-(L-Arginino)succinate) 0.0002 to 0.001 M
  - N(omega)-(L-Arginino)succinate => L-Arginine + Fumarate; tissue lens; rate law Michaelis-Menten; 40 °C; concentration(N(omega)-(L-Arginino)succinate) 0.0002 to 0.001 M, Km(N(omega)-(L-Arginino)succinate) 0.000183 M
Anas platyrhynchos: argininosuccinate lyase (EC 4.3.2.1), ASL1 (P24057), ASL2 (P24058), ASL2 (P24058). Source: Characterization and enzyme activity of argininosuccinate lyase/delta-crystallin of the embryonic duck lens (PMID 8695641).
  - N(omega)-(L-Arginino)succinate => L-Arginine + Fumarate; tissue lens; rate law Michaelis-Menten; 40 °C; Km(N(omega)-(L-Arginino)succinate) 0.00013 M, concentration(N(omega)-(L-Arginino)succinate) 0.0002 to 0.001 M
Anas platyrhynchos: argininosuccinate lyase (EC 4.3.2.1), ASL2 (P24058). Source: Domain exchange experiments in duck delta-crystallins: functional and evolutionary implications (PMID 10091655).
  - N(omega)-(L-Arginino)succinate => Fumarate + L-Arginine; tissue lens; rate law Michaelis-Menten; recombinant; pH 7.5, 25 °C; kcat/Km(N(omega)-(L-Arginino)succinate) 6.78e+04 ± 5500 M^-1 s^-1, concentration(unknown compound) 2.1e-05 mg/ml, concentration(N(omega)-(L-Arginino)succinate) 2.5e-05 to 0.0015 M, Vmax 1.833e-05 ± 6.667e-07 mol s^-1 g^-1, kcat 3.67 ± 0.13 s^-1, Km(N(omega)-(L-Arginino)succinate) 5.4e-05 ± 1e-05 M
Anas platyrhynchos: argininosuccinate lyase (EC 4.3.2.1), ASL2 (P24058). Source: Mutational analysis of duck delta 2 crystallin and the structure of an inactive mutant with bound substrate provide insight into the enzymatic mechanism of argininosuccinate lyase (PMID 11698398).
  - N(omega)-(L-Arginino)succinate => Fumarate + L-Arginine; tissue lens; rate law Michaelis-Menten; recombinant; pH 7.5, 25 °C; kcat/Km(N(omega)-(L-Arginino)succinate) 6.79e+04 ± 5600 M^-1 s^-1, Km(N(omega)-(L-Arginino)succinate) 5e-05 ± 1e-05 M, concentration(N(omega)-(L-Arginino)succinate) 2.5e-05 to 0.0015 M, kcat 3.67 ± 0.13 s^-1, Vmax 1.833e-05 ± 6.667e-07 mol s^-1 g^-1
  - N(omega)-(L-Arginino)succinate => L-Arginine + Fumarate; tissue lens
  - N(omega)-(L-Arginino)succinate => Fumarate + L-Arginine; tissue lens
Anas platyrhynchos: argininosuccinate lyase (EC 4.3.2.1), ASL2 (P24058). Source: Biochemical characterization and kinetic analysis of duck delta-crystallin with endogenous argininosuccinate lyase activity (PMID 1575702).
  - N(omega)-(L-Arginino)succinate => L-Arginine + Fumarate; tissue lens; rate law Michaelis-Menten; pH 7.5, 25 °C; concentration(unknown compound) 0.0014 mg/ml, Km(N(omega)-(L-Arginino)succinate) 1.7e-05 ± 5e-06 M, Vmax 4.833e-06 ± 2.5e-07 katal g^-1, Keq 0.0018 ± 0.00023 M, concentration(N(omega)-(L-Arginino)succinate) 0 to 0.0002 M
  - N(omega)-(L-Arginino)succinate => L-Arginine + Fumarate; tissue lens; rate law Noncompetitive product inhibition; pH 7.5, 25 °C; Ki(Fumarate) 0.00046 ± 0.0002 M, concentration(N(omega)-(L-Arginino)succinate) 3e-05 to 0.0001 M, Vmax 4.833e-06 ± 2.5e-07 katal g^-1, Km(N(omega)-(L-Arginino)succinate) 1.7e-05 ± 5e-06 M, concentration(Fumarate) 0 to 0.0003 M, Ki(Fumarate) 0.00013 ± 8e-05 M, concentration(unknown compound) 0.0014 mg/ml
  - N(omega)-(L-Arginino)succinate => Fumarate + L-Arginine; tissue lens; rate law Noncompetitive product inhibition; pH 7.5, 25 °C; concentration(N(omega)-(L-Arginino)succinate) 3e-05 to 0.0001 M, Ki(L-Arginine) 0.0038 ± 0.0006 M, Vmax 4.833e-06 ± 2.5e-07 katal g^-1, Km(N(omega)-(L-Arginino)succinate) 1.7e-05 ± 5e-06 M, Ki(L-Arginine) 0.0049 ± 0.0018 M, concentration(unknown compound) 0.0014 mg/ml, concentration(L-Arginine) 0 to 0.007 M
  - Fumarate + L-Arginine => N(omega)-(L-Arginino)succinate; tissue lens; inhibited by Citrulline; rate law Competitive inhibition; pH 7.5, 25 °C; Ki(Citrulline) 0.0076 ± 0.0018 M, Vmax 4.167e-06 ± 1e-07 katal g^-1, concentration(Citrulline) 0 to 0.0375 M, concentration(unknown compound) 0.0028 mg/ml, concentration(Fumarate) 0.0002 M, concentration(L-Arginine) 0.0002 to 0.001 M, Km(L-Arginine) 9.8e-05 ± 2.5e-05 M
  - Fumarate + L-Arginine => N(omega)-(L-Arginino)succinate; tissue lens; rate law Michaelis-Menten; pH 7.5, 25 °C; concentration(unknown compound) 0.0014 mg/ml, concentration(Fumarate) 0.0001 to 0.0005 M, Vmax 4.167e-06 ± 1e-07 katal g^-1, Km(Fumarate) 5.6e-05 ± 2e-05 M, concentration(L-Arginine) 0.001 M
Anas platyrhynchos: argininosuccinate lyase (EC 4.3.2.1), ASL2 (P24058). Source: Recovery of argininosuccinate lyase activity in duck delta1 crystallin (PMID 15966727).
  - N(omega)-(L-Arginino)succinate => Fumarate + L-Arginine; rate law Michaelis-Menten; pH 7.5, 25 °C; kcat/Km(N(omega)-(L-Arginino)succinate) 7.35e+04 ± 1.7e+04 M^-1 s^-1, Vmax 1.633e-05 ± 3.833e-07 mol s^-1 g^-1, concentration(unknown compound) 0.0125 mg/ml, Km(N(omega)-(L-Arginino)succinate) 4.5e-05 ± 5e-06 M, concentration(N(omega)-(L-Arginino)succinate) 2e-05 to 0.002 M, kcat 3.266 ± 0.076 s^-1
  - N(omega)-(L-Arginino)succinate => L-Arginine + Fumarate
  - N(omega)-(L-Arginino)succinate => Fumarate + L-Arginine
Anas platyrhynchos: argininosuccinate lyase (EC 4.3.2.1), ASL2 (P24058). Source: Characterization of the multiple forms of duck lens delta-crystallin with endogenous argininosuccinate lyase activity (PMID 7944404).
  - N(omega)-(L-Arginino)succinate => L-Arginine + Fumarate; tissue lens; rate law Michaelis-Menten; pH 7.5, 25 °C; kcat 71 ± 7.4 s^-1, concentration(unknown compound) 0.02 mg/ml, Km(N(omega)-(L-Arginino)succinate) 5e-05 ± 1.2e-05 M, kcat/Km(N(omega)-(L-Arginino)succinate) 1.4e+07 ± 6.2e+06 M^-1 s^-1, concentration(N(omega)-(L-Arginino)succinate) 3e-05 to 7e-05 M
Anas platyrhynchos: argininosuccinate lyase (EC 4.3.2.1), ASL2 (P24058). Source: Characterization and enzyme activity of argininosuccinate lyase/delta-crystallin of the embryonic duck lens (PMID 8695641).
  - N(omega)-(L-Arginino)succinate => L-Arginine + Fumarate; tissue lens; rate law Michaelis-Menten; 40 °C; concentration(N(omega)-(L-Arginino)succinate) 0.0002 to 0.001 M, Vmax 0.00015 mol s^-1 g^-1, Km(N(omega)-(L-Arginino)succinate) 0.000187 M
Anas platyrhynchos: argininosuccinate lyase (EC 4.3.2.1), ASL2 (P24058). Source: Structural comparison of the enzymatically active and inactive forms of delta-crystallin and the role of histidine 91 (PMID 9369472).
  - N(omega)-(L-Arginino)succinate => L-Arginine + Fumarate; tissue lens; rate law Michaelis-Menten; recombinant; pH 7.5, 22 °C; Km(Fumarate) 0.00083 ± 0.00011 M, concentration(N(omega)-(L-Arginino)succinate) 0.0002 to 0.00267 M, Vmax 2.567e-05 ± 2.333e-06 mol s^-1 g^-1
  - N(omega)-(L-Arginino)succinate => Fumarate + L-Arginine; tissue lens
Anas platyrhynchos: argininosuccinate lyase (EC 4.3.2.1), ASL2 (P24058). Source: Chemical mechanism of the endogenous argininosuccinate lyase activity of duck lens delta2-crystallin (PMID 9657972).
  - N(omega)-(L-Arginino)succinate => Fumarate + L-Arginine; tissue lens; rate law Michaelis-Menten (pH-dependent); pH 5.5, 25 °C; pH 5.5 to 8.5, kcat 1963 ± 27 s^-1, pKa 5.96 ± 0.09, pKa 8.75 ± 0.03, kcat/Km(N(omega)-(L-Arginino)succinate) 3.26e+08 ± 2.6e+07 M^-1 s^-1, pKa 6.18 ± 0.02, pKa 8.29 ± 0.1
  - N(omega)-(L-Arginino)succinate => L-Arginine + Fumarate; tissue lens; rate law Michaelis-Menten (pH-dependent); pH 5.5, 25 °C; pKa 8.59 ± 0.04, pH 5.5 to 8.5, kcat/Km(N(omega)-(L-Arginino)succinate) 3.1e+08 ± 2.7e+07 M^-1 s^-1, pKa 5.86 ± 0.12, kcat 1669 ± 36 s^-1, pKa 8.31 ± 0.12, pKa 6.2 ± 0.02
Bos taurus: argininosuccinate lyase (EC 4.3.2.1), ASL (Q3SZJ0). Source: Substrate-induced inactivation of argininosuccinate lyase by monofluorofumarate and difluorofumarate (PMID 6615795).
  - Fumarate + L-Arginine => N(omega)-(L-Arginino)succinate; tissue liver; pH 7.5, 25 °C; concentration(L-Arginine) 0.01 M, Km(Fumarate) 6.7e-05 ± 1.5e-05 M, concentration(Fumarate) 0 to 0.0005 M
Chlamydomonas reinhardtii: argininosuccinate lyase (EC 4.3.2.1), ARG7 (P22675). Source: Characterization of argininosuccinate lyase (EC 4.3.2.1) from chlamydomonas reinhardtii (PMID 3593239).
  - N(omega)-(L-Arginino)succinate => Fumarate + L-Arginine; rate law Michaelis-Menten; pH 7.5, 37 °C; concentration(unknown compound) 0.32 mg/ml, concentration(N(omega)-(L-Arginino)succinate) 0 to 0.008 M, specific enz. activity 6.5e-05 katal g^-1, Km(N(omega)-(L-Arginino)succinate) 0.00026 M
Chlamydomonas reinhardtii: argininosuccinate lyase (EC 4.3.2.1), ARG7 (P22675). Source: Arg-7 mutant X wild-type crosses in chlamydomonas reinhardi: study of the enzyme produced in diploid strains (PMID 958202).
  - N(omega)-(L-Arginino)succinate => L-Arginine + Fumarate; rate law Michaelis-Menten; pH 7.5, 37 °C; concentration(N(omega)-(L-Arginino)succinate) 0.0001 to 0.004 M, Km(N(omega)-(L-Arginino)succinate) 0.00043 M, Vmax 5.833e-07 mol s^-1 g^-1
  - N(omega)-(L-Arginino)succinate => Fumarate + L-Arginine
  - N(omega)-(L-Arginino)succinate => L-Arginine + Fumarate
Homo sapiens: argininosuccinate lyase (EC 4.3.2.1).
  - N(omega)-(L-Arginino)succinate => Fumarate + L-Arginine; rate law Michaelis-Menten; pH 7.5, 37 °C; Vmax 0.0001717 mol s^-1 g^-1, Km(N(omega)-(L-Arginino)succinate) 0.0002 M
  - Fumarate + L-Arginine => N(omega)-(L-Arginino)succinate; rate law Michaelis-Menten; pH 6.8, 37 °C; concentration(Fumarate) 0 to 0.012 M, Vmax 0.0001333 mol s^-1 g^-1, Km(Fumarate) 0.0053 M, concentration(Fumarate) 0.05 M
  - N(omega)-(L-Arginino)succinate => Fumarate + L-Arginine; rate law Michaelis-Menten; pH 7.5, 37 °C; concentration(N(omega)-(L-Arginino)succinate) 2e-05 to 0.00052 M, Vmax 2e-09 mol s^-1 g^-1, Km(N(omega)-(L-Arginino)succinate) 0.00066 M
  - N(omega)-(L-Arginino)succinate => L-Arginine + Fumarate; Km(N(omega)-(L-Arginino)succinate) 0.00018 M
  - N(omega)-(L-Arginino)succinate => L-Arginine + Fumarate; Km(N(omega)-(L-Arginino)succinate) 0.0002 M
Homo sapiens: argininosuccinate lyase (EC 4.3.2.1), ASL (P04424). Source: Intragenic complementation and the structure and function of argininosuccinate lyase (PMID 11092456).
  - N(omega)-(L-Arginino)succinate => L-Arginine + Fumarate; tissue liver; rate law Michaelis-Menten; recombinant; pH 6.8, 37 °C; Km(N(omega)-(L-Arginino)succinate) 0.0002 M, Vmax 0.0001717 mol s^-1 g^-1
  - Fumarate + L-Arginine => N(omega)-(L-Arginino)succinate; tissue liver; rate law Michaelis-Menten; recombinant; pH 6.8, 37 °C; Vmax 0.0001333 mol s^-1 g^-1, Km(Fumarate) 0.0053 M
  - Fumarate + L-Arginine => N(omega)-(L-Arginino)succinate; tissue liver; rate law Michaelis-Menten; recombinant; pH 6.8, 37 °C; Vmax 0.0001333 mol s^-1 g^-1, Km(L-Arginine) 0.003 M
Homo sapiens: argininosuccinate lyase (EC 4.3.2.1), ASL (P04424). Source: Determination of Argininosuccinate Lyase and Arginase Activities with an Amino Acid Analyzer (PMID 2085183).
  - N(omega)-(L-Arginino)succinate => L-Arginine + Fumarate; tissue erythrocyte
  values for wildtype, pH 7.5, 37.0 °C: Km(N(omega)-(L-Arginino)succinate) 0.00066 M
Homo sapiens: argininosuccinate lyase (EC 4.3.2.1), ASL (P04424). Source: Argininosuccinate lyase: purification and characterization from human liver (PMID 6784763).
  - Fumarate + L-Arginine => N(omega)-(L-Arginino)succinate; tissue liver; rate law Michaelis-Menten; pH 6.8, 37 °C; Vmax 0.0001333 mol s^-1 g^-1, concentration(Fumarate) 0.012 M, Km(L-Arginine) 0.003 M, concentration(L-Arginine) 0 to 0.05 M
Rattus norvegicus: argininosuccinate lyase (EC 4.3.2.1), Asl (P20673). Source: Determination of Argininosuccinate Lyase and Arginase Activities with an Amino Acid Analyzer (PMID 2085183).
  - N(omega)-(L-Arginino)succinate => L-Arginine + Fumarate; tissue liver; rate law Michaelis-Menten; pH 7.5, 37 °C; concentration(N(omega)-(L-Arginino)succinate) 0.0001 to 0.0065 M, Km(N(omega)-(L-Arginino)succinate) 0.00125 M, Vmax 1.5e-07 mol s^-1 g^-1
Sus scrofa: argininosuccinate lyase (EC 4.3.2.1).
  - N(omega)-(L-Arginino)succinate => Fumarate + L-Arginine; pH 7, 37 °C; concentration(N(omega)-(L-Arginino)succinate) 3.1e-05 to 0.01 M, Vmax 0.05833 ± 0.003833 mol s^-1 g^-1, Km(N(omega)-(L-Arginino)succinate) 0.00063 ± 4e-05 M
Sus scrofa: argininosuccinate lyase (EC 4.3.2.1). Source: Compartmentation and kinetics of urea cycle enzymes in porcine enterocytes (PMID 9734336).
  - N(omega)-(L-Arginino)succinate => L-Arginine + Fumarate; tissue liver; pH 7, 37 °C; Vmax 0.295 ± 0.003167 mol s^-1 g^-1, Km(N(omega)-(L-Arginino)succinate) 0.00012 ± 1e-05 M, concentration(N(omega)-(L-Arginino)succinate) 3.1e-05 to 0.01 M